Carboxyterminal post-translational modifications of tubulin

Organism: Homo sapiens
Source: Reactome R-HSA-8955332; GO: post-translational protein modification (GO:0043687)

Tubulins fold into compact globular domains with less structured carboxyterminal tails. These tails vary in sequence between tubulin isoforms and are exposed on the surfaces of microtubules. They can undergo a variety of posttranslational modifications, including the attachment and removal of polyglutamate chains and in the case of alpha-tunulins the loss and reattachment of a terminal tyrosine (Tyr) residue. These modifications are associated with changes in the rigidity and stability of microtubules (Song & Brady 2015; Yu et al. 2015).
Mutations affecting these modification processes can have severe effects on phenotype (e.g., Ikegami et al. 2007). Nevertheless, the precise molecular mechanisms by which these changes in tubulin structure modulate its functions remain unclear, so these modification processes are simply annotated here as a series of chemical transformations of tubulins.
PMID: 25468068, 17360631, 25957412

Part of: Post-translational protein modification

Steps (the source gives no order; links and order are inferred where one step's product is used by another), forming a cycle whose starting point here is arbitrary:

Step 1: Polyglutamylase complex (TTLL1) polyglutamylates alpha subunits of tubulin
Inputs: L-Glu + ATP + Microtubule
Outputs: ADP + Pi + Polyglutamylated microtubule
Takes place in: cytosol
Catalyst: polyglutamylase complex, tubulin-glutamic acid ligase activity (active unit: TTLL1) (EC 6.3.2.61)
Polyglutamylase complex polyglutamylates alpha subunits of tubulin in the brain. The complex contains TTLL1 (Tubulin tyrosine ligase-like 1) protein. The human complex has not been characterized experimentally. Its organization and function have been inferred from biochemical and genetic studies of its mouse counterpart. The mouse complex has been isolated and four additional protein components have been identified (Janke et al. 2005). A mouse mutation that disrupts one of these, Tpgs1, is associated with failure of polyglytamylation of alpha-chains in microtubules (Ikegami et al. 2007). In this event polyglutamylation is arbitrarily shown on only one tubulin protofilament within the microtubule.
Where:
  L-Glu = L-glutamate(1-)
  Microtubule = complex of 13 Microtubule protofilament
  Polyglutamylated microtubule = complex of Polyglutamyl microtubule protofilament, 12 Microtubule protofilament
  polyglutamylase complex = complex of NICN1, TPGS2, LRRC49, TPGS1, TTLL1
PMID: 17360631, 15890843
Followed by: step 2

Step 2: CCPs deglutamylate tubulin
Inputs: Polyglutamylated microtubule + H2O
Outputs: L-Glu + Microtubule
Takes place in: cytosol
Catalyst: CCPs, metallocarboxypeptidase activity (EC 3.4.17.-)
Cytosolic carboxypeptidases (CCPs) catalyze the removal of glutamate residues from the C-terminal tails of both alpha- and beta-tubulin. These glutamate residues are either enzymatically added in the polyglutamylation reaction, or gene-encoded glutamate residues are removed from alpha-tubulin after detyrosination to generate delta2-tubulin (Kimura et al. 2010, Rogowski et al. 2010). CCPs are members of the MC clan, M14 family, subfamily M14D of metallopeptidases (Kalinina et al. 2007, Rodriguez de la Vega et al. 2007). Mouse Ccp1, 2, 3, 4, and 6 are functionally homologous and remove linearly added glutamates from tubulin (alpha-peptide bonds), while Ccp5 specifically removes branching-point glutamates (gamma-peptide bonds) which are generated as first step of the polyglutamylation reaction (Rogowski et al. 2010; Tort et al. 2014). The catalytic activities of the human proteins are inferred from the properties of their mouse homologues and limited studies of human proteins expressed in cultured cells (Rogowski et al. 2010). In this event polyglutamylation is arbitrarily shown on only one tubulin protofilament within the polyglutamylated microtubule.
Where:
  CCPs = any of AGTPBP1, AGBL1, AGBL2, AGBL3, AGBL4, AGBL5
PMID: 17244817, 20519502, 21074048, 25103237, 17244818
Followed by: step 1, step 3, step 4

Step 3: TTLLs polyglutamylate tubulin
Inputs: L-Glu + ATP + Microtubule
Outputs: ADP + Pi + Polyglutamylated microtubule
Takes place in: cytosol
Catalyst: TTLLs, tubulin-glutamic acid ligase activity (EC 6.3.2.61)
Tubulin is modified by glutamylation and glycylation, the additon of peptide branches made of glutamyl or glycyl residues respectively, which are attached to the gamma-carboxyl group of glutamic acids within the C-terminal tail domains of alpha- and beta-tubulin. Glutamylation, the most prevalent tubulin posttranslational modification, marks stable microtubules and regulates recruitment and activity of microtubule-interacting proteins. Hyperglutamylation in Purkinje cell degeneration (pcd) mice leads to neurodegeneration (Rogowski et al. 2010).
Nine enzymes of the tubulin tyrosine ligase-like (TTLL) family catalyze glutamylation (Garhnam & Roll-Mecak 2012, Garnham et al. 2015). TTLLs can have a preference for either alpha- or beta-tubulin, although many are able to modify either (Janke et al. 2005, Ikegami et al. 2006, van Dijk et al. 2007). Initial characterization of the mouse TTLL family showed that TTLL1, 5, 6, 11, and 13 preferentially poly-glutamylate alpha-tubulin, while TTLL4 and 7 prefer beta-tubulin. While TTLL1 has a preference for alpha-tubulin (Janke et al. 2005), TTLL1 knockout mice displayed decreased glutamylation on alpha- and beta-tubulin (Ikegami et al. 2010). The molecular determinants for specificity are poorly understood and specificity can differ between organisms, preventing an unambiguous classification of TTLLs by their alpha/beta preference. TTLL4, 5, and 7 have been described as initiases, adding a branched glutamic acid to the tubulin tail, while TTLL6, 11, and 13 were suggested to be elongases, adding poly-Glu chains of variable lengths to the branched glutamic acid (Garhnam & Roll-Mecak 2012). The specificity of mammalian TTLL2, 9, and TTLL12 are unknown.
TTLL3, 8, and 10 are glycylases that glycate rather than glutamylate tubulin (Ikegami et al. 2008, Ikegami & Setou 2009, Rogowski et al. 2009, Wloga et al. 2009), with TTLL3 and 8 serving as initiases, and TTLL10 serving as an elongase.
TTLL7, the most abundant glutamylase in neurons, modifies both alpha- and beta-tubulin tail peptides in isolation but shows a preference for beta-tubulin when presented with microtubules. TTLL7 catalyzes the initiatial glutamylation of Beta-tubulin glutamates at multiple internal positions in the Beta-tail, and also the addition of subsequent glutamates to existing branched glutamates (Mukai et al. 2009).
Where:
  TTLLs = any of TTLL13P, TTLL5, TTLL6, TTLL7, TTLL11, TTLL4, TTLL2, TTLL9, TTLL12
PMID: 18331838, 17360631, 21074048, 17499049, 19524510, 22422711, 18586949, 20498047, 16901895, 19427864, 15890843, 25959773, 19152315
Followed by: step 2

Step 4: TTLL3, TTLL8, TTLL10 polyglycylate tubulin
Inputs: L-glycine + ATP + Microtubule
Outputs: ADP + Polyglycylated microtubule + Pi
Takes place in: cytosol
Catalyst: TTLL3,TTLL8,TTLL10, protein-glycine ligase activity (EC 6.3.2)
Tubulin is modified by glutamylation and glycylation, the additon of peptide branches made of glutamyl or glycyl residues respectively, which are attached to the gamma-carboxyl group of glutamic acids within the C-terminal tail domains of alpha- and beta-tubulin. They are added by members of the tubulin tyrosine ligase (TTL family). TTLL3, 8, and 10 are glycylases (Ikegami et al. 2008, Ikegami and Setou, 2009; Rogowski et al. 2009; Wloga et al. 2009) with TTLL3 and 8 serving as initiases, and TTLL10 serving as an elongase. In this event polyglycation is arbitrarily shown on only one tubulin protofilament within the microtubule.
Where:
  L-glycine = glycine zwitterion
  Polyglycylated microtubule = complex of 12 Microtubule protofilament, Polyglycylated microtubule protofilament
  TTLL3,TTLL8,TTLL10 = any of TTLL10, TTLL3, TTLL8
PMID: 18331838, 19531357, 19524510, 19427864

Step 5: SVBP:VASH1,VASH2 hydrolyzes the terminal L-Tyr residue from alphaY-beta tubulin dimer
Inputs: alphaY-beta tubulin dimer + H2O
Outputs: delY-alpha-beta tubulin dimer + L-Tyr
Takes place in: cytosol
Catalyst: SVBP:VASH1,VASH2, metallocarboxypeptidase activity (EC 3.4.17.-)
TTCP (tubulinyl-tyrosine carboxypeptidase) hydrolyzes the terminal L-Tyr residue from the alpha-tubulin subunit of an alpha tubulin:beta tubulin dimer to yield delY-alpha tubulin and L-tyrosine (L-Tyr). Although TTCP enzyme has not been purified from any species, studies of material partially purified from chicken brain have allowed its activity to be defined and distinguished from those of widely expressed carboxypeptidases with broader substrate specificities (Argarana et al. 1980). This reaction is known to occur in humans (Song & Brody 2015; Yu et al. 2015) and its properties have been inferred from those of its chicken counterpart.
Where:
  alphaY-beta tubulin dimer = complex of alpha-tubulinY:GTP, beta-tubulin:GDP
  alpha-tubulinY:GTP = complex of GTP, alpha-tubulinY
  alpha-tubulinY = any of TUBA1A, TUBA1B, TUBA1C, TUBA3C/3D, TUBA3E
  TUBA3C/3D = any of TUBA3C, TUBA3D
  beta-tubulin:GDP = complex of beta-tubulin, GDP
  beta-tubulin = any of TUBB3, TUBB4A, TUBB4B, TUBB2A, TUBB1, TUBB2B, TUBB6, TUBB8, Tubulin beta-8 chain-like protein (TUBB8B)
  delY-alpha-beta tubulin dimer = complex of beta-tubulin:GDP, delY-alpha tubulin:GTP
  delY-alpha tubulin:GTP = complex of GTP, delY-alpha tubulin
  delY-alpha tubulin = any of TUBA1A(1-450), TUBA1B(1-450), TUBA1C(1-448), TUBA3C/3D(1-449), TUBA3E(1-449)
  TUBA3C/3D(1-449) = any of TUBA3C(1-449), TUBA3D(1-449)
  L-Tyr = L-tyrosine zwitterion
  SVBP:VASH1,VASH2 = complex of SVBP, VASH1,VASH2
  VASH1,VASH2 = any of VASH1, VASH2
PMID: 25468068, 29146868, 7452228, 25957412
Followed by: step 6

Step 6: TTL ligates L-Tyr to the carboxy terminus of detyr-alpha tubulin:beta tubulin
Inputs: delY-alpha-beta tubulin dimer + L-Tyr + ATP
Outputs: ADP + alphaY-beta tubulin dimer + Pi
Takes place in: cytosol
Catalyst: TTL, tubulin-tyrosine ligase activity (EC 6.3.2.25)
TTL (tubulin tyrosine ligase) ligates tyrosine (L-Tyr) to the carboxy terminus of the alpha-tubulin subunit of an alpha tubulin:beta tubulin dimer in an ATP-dependent reaction. Human TTL has not been characterized in detail; the reaction mechanism annotated here has been worked out with bovine proteins (Deans et al. 1992), and structural studies with chicken proteins demonstrate the basis of the enzyme's specificity for the carboxy terminus of tubulin alpha chains (Prota et al. 2013).
PMID: 23358242, 1520276
Followed by: step 5

Genes (42): AGBL1, AGBL2, AGBL3, AGBL4, AGBL5, AGTPBP1, LRRC49, NICN1, SVBP, TPGS1, TPGS2, TTL, TTLL1, TTLL10, TTLL11, TTLL12, TTLL13, TTLL2, TTLL3, TTLL4, TTLL5, TTLL6, TTLL7, TTLL8, TTLL9, TUBA1A, TUBA1B, TUBA1C, TUBA3C, TUBA3D, TUBA3E, TUBB1, TUBB2A, TUBB2B, TUBB3, TUBB4A, TUBB4B, TUBB6, TUBB8, TUBB8B, VASH1, VASH2